Equation: galactitol + NAD(+) = keto-D-tagatose + NADH + H(+)
Participants:
- galactitol: CHEBI:16813; formula C6H14O6, charge 0; SMILES OC[C@@H](O)[C@H](O)[C@H](O)[C@@H](O)CO
- NAD(+) [NAD(1−)]: CHEBI:57540; formula C21H26N7O14P2, charge -1; SMILES NC(=O)c1ccc[n+]([C@@H]2O[C@H](COP(=O)([O-])OP(=O)([O-])OC[C@H]3O[C@@H](n4cnc5c(N)ncnc54)[C@H](O)[C@@H]3O)[C@@H](O)[C@H]2O)c1
- keto-D-tagatose: CHEBI:47693; formula C6H12O6, charge 0; SMILES O=C(CO)[C@@H](O)[C@@H](O)[C@H](O)CO
- NADH [NADH(2−)]: CHEBI:57945; formula C21H27N7O14P2, charge -2; SMILES NC(=O)C1=CN([C@@H]2O[C@H](COP(=O)([O-])OP(=O)([O-])OC[C@H]3O[C@@H](n4cnc5c(N)ncnc54)[C@H](O)[C@@H]3O)[C@@H](O)[C@H]2O)C=CC1
- H(+) [hydron]: CHEBI:15378; formula H, charge 1; SMILES [H+]
Reaction SMILES (left to right): OC[C@@H](O)[C@H](O)[C@H](O)[C@@H](O)CO.NC(=O)C1=CC=C[N+]([C@@H]2O[C@H](COP(=O)([O-])OP(=O)([O-])OC[C@H]3O[C@@H](N4C=NC5=C4N=CN=C5N)[C@H](O)[C@@H]3O)[C@@H](O)[C@H]2O)=C1>>O=C(CO)[C@@H](O)[C@@H](O)[C@H](O)CO.NC(=O)C1=CN([C@@H]2O[C@H](COP(=O)([O-])OP(=O)([O-])OC[C@H]3O[C@@H](N4C=NC5=C4N=CN=C5N)[C@H](O)[C@@H]3O)[C@@H](O)[C@H]2O)C=CC1.[H+]
Status: approved, chemically balanced.
Specific form of: a secondary alcohol + NAD(+) = a ketone + NADH + H(+) (RHEA:10740)

Enzymes curated in Swiss-Prot (3 proteins, 3 organisms):
- Agrobacterium fabrum (strain C58 / ATCC 33970) (Agrobacterium tumefaciens (strain C58)): Atu3164 (A9CES4; experimental; PMID:26472925)
- Cereibacter sphaeroides (Rhodobacter sphaeroides): polS (Q59787; physiological direction left-to-right; experimental; PMID:7551049)
- Rhizobium johnstonii (strain DSM 114642 / LMG 32736 / 3841) (Rhizobium leguminosarum bv. viciae): gdh (Q1MLL4; experimental; PMID:24731824)

Literature: PMID:26472925, PMID:13373783

Enzyme classification: EC 1.1.1.16, galactitol 2-dehydrogenase
Gene Ontology function: GO:0047713 galactitol 2-dehydrogenase activity
Cross-references: MetaCyc GALACTITOL-2-DEHYDROGENASE-RXN; KEGG R02928
Rhea entry RHEA:20685.
